Organism: Drosophila melanogaster

Components:
- TfIIA-L (Transcription initiation factor IIA subunit 1, UniProt P52654)
- TfIIA-S (Transcription initiation factor IIA subunit 2, UniProt P52656)

Evidence: physical interaction evidence used in manual assertion (ECO:0000353); intact:EBI-276939
References: PMID 7958898, PMID 10908585

Complex: General transcription factor complex TFIIA, TfIIA-S variant
Complex Portal accession: CPX-2248

Transcription factor complex that regulates transcription initiation from RNA polymerase II promoters. Binding to the transcription factor complex TFIID-TBP enhances assembly of the transcriptional preinitiation complex PIC and its binding to the DNA at the TATA-box by displacing transcription inhibitors. Does not appear to be required for basal transcription but it stabilizes the TBP-DNA complex and stimulates constitutive transcription and activated transcription.

Gene Ontology: transcription factor TFIIA complex (GO:0005672); RNA polymerase II cis-regulatory region sequence-specific DNA binding (GO:0000978); nucleus (GO:0005634); positive regulation of transcription initiation from RNA polymerase II promoter (GO:0060261); RNA polymerase II preinitiation complex assembly (GO:0051123)